Pathway figure: Label-free proteomics uncovers SMC1A expression is Down-regulated in AUB-E
Paper: Label-free proteomics uncovers SMC1A expression is Down-regulated in AUB-E. Yingxian Jia, et al. Reprod Biol Endocrinol. 2021;19:35. PMC7923474, F4
Text mining of the figure suggests these Homo sapiens genes: LMNB2, MCM3, SMC1A, ALCAM, ITGB1, YWHAZ, SKP1, EIF2S1

Caption: By PPI analysis of 11 DEPs involved in ‘Apoptosis’, ‘Cell adhesion molecules’, and ‘Cell cycle’ pathway. Down-regulated proteins (ellipse) and up-regulated proteins (diamond) were named by gene/protein name and the width of the arrow is related to the relationship score between these proteins
